A KEGG ortholog group

The ortholog described above: mini zinc finger protein
KEGG ortholog K28533
Symbol: MIF

## Genes in model organisms
* Arabidopsis thaliana (thale cress): MIF3, MIF1, MIF2
* Oryza sativa japonica (Japanese rice): MIF4, MIF3, MIF1, MIF2
